# GEMM_RNA_motif - Vibrionales

Organism: Vibrionales
Source: RegPrecise 3
Regulator type: RNA regulatory element
Genomes: Vibrio vulnificus CMCP6 (2 genes); Vibrio parahaemolyticus RIMD 2210633 (2 genes); Vibrio cholerae O1 biovar eltor str. N16961 (2 genes); Photobacterium profundum SS9 (3 genes); Vibrio fischeri ES114 (1 genes); Vibrio angustum S14 (1 genes); Vibrio salmonicida LFI1238 (1 genes); Vibrio shilonii AK1 (1 genes); Vibrio splendidus LGP32 (1 genes); Vibrio harveyi ATCC BAA-1116 (1 genes)

Regulated gene orthologs, most conserved first:
- tfoX (Positive regulator of competence TfoX): 10 of 10 genomes (VV1_2136, VP1028, VC1722, PBPRA2110, VF_1573, VAS14_03998, VSAL_I1982, VSAK1_04062, VS_1087, VIBHAR_01580)
- cbp (Chitin binding protein): 4 of 10 genomes (VV20044, VPA1598, VCA0811, PBPRB0312)
- tagA (Lipoprotein, ToxR-activated gene, TagA): 1 of 10 genomes (PBPRA2288)

Biological process: Second messenger response
Effector: Cyclic diguanylate
Regulator family: RF01051
